Isoquinoline Alkaloid Biosynthesis (SMP0063471, PW064433)

Organism: Arabidopsis thaliana
Category: Metabolite Pathway / Metabolic

Description:
Isoquinoline alkaloids are a group of alkaloids which are derived from from tyrosine, some of which have medical applications (PMID:23666088). Typically, the isoquinoline alkaloid biosynthesis pathway begins with L-tyrosine (PMID:23666088). In Arabidopsis thaliana, there are some known reactions of this pathway. With catalyzation by either tyrosine aminotransferase or aspartate aminotransferase, L-tyrosine is reacted with oxoglutaric acid to produce hydroxyphenylpyruvic acid and L-glutamic acid. Alternatively, L-tyrosine may undergo decarboxylation to become tyramine with catalyzation by tyrosine decarboxylase. The hydroxylated form of L-tyrosine, L-dopa, may also undergo decarboxylation catalyzed by tyrosine decarboxylate, forming dopamine. Dopamine may be then used in other pathways, such as the tyrosine metabolism pathway, or undergo further reaction with catalyzation by amine oxidase to produce 3,4-dihydroxyphenylacetaldehyde.

Reactions and transport:
1. Oxoglutaric acid [Cytosol] + L-Tyrosine [Cytosol] => 4-Hydroxyphenylpyruvic acid [Cytosol] + L-Glutamic acid [Cytoplasm]; enzyme: Tyrosine aminotransferase (AT5G36160) in Cytosol, Aspartate aminotransferase, cytoplasmic (ASP4, ASP2) in Cytoplasm
2. L-Tyrosine => Tyramine + Carbon dioxide; enzyme: Tyrosine decarboxylase (AAS); EC 4.1.1.25
3. L-Dopa => Dopamine + Carbon dioxide; enzyme: Tyrosine decarboxylase (AAS)
4. Dopamine + Water + Oxygen => Hydrogen peroxide + 3,4-Dihydroxyphenylacetaldehyde + Ammonia; enzyme: Primary amine oxidase (AO1); EC 1.4.3.21

Linked pathways:
Phenylalanine, tyrosine and tryptophan biosynthesis via L-Tyrosine; Tyrosine metabolism via Dopamine

Proteins:
Tyrosine aminotransferase (AT5G36160, Q9LVY1); Tyrosine decarboxylase 1 (AAS, Q8RY79); Primary amine oxidase 1 (AO1, O23349); Aspartate aminotransferase, cytoplasmic isozyme 1 (ASP2, P46645); Aspartate aminotransferase, cytoplasmic isozyme 2 (ASP4, P46646)

Metabolites:
3,4-Dihydroxyphenylacetaldehyde; 4-Hydroxyphenylpyruvic acid; Ammonia; Carbon dioxide; Dopamine; Hydrogen peroxide; L-Dopa; L-Glutamic acid; L-Tyrosine; Oxoglutaric acid; Oxygen; Tyramine; Water

References:
PMID 21188077, PMID 18318836, PMID 9681017, PMID 23666088, PMID 7894512, PMID 11130714, PMID 27862469, PMID 11130712, PMID 10718197, PMID 14593172